Equation: ADP-alpha-D-glucose + (2R)-3-phosphoglycerate = (2R)-2-O-(alpha-D-glucopyranosyl)-3-phospho-glycerate + ADP + H(+)
Left side:
- ADP-alpha-D-glucose [ADP α-D-glucoside(2−)]: CHEBI:57498; formula C16H23N5O15P2, charge -2; SMILES Nc1ncnc2c1ncn2[C@@H]1O[C@H](COP(=O)([O-])OP(=O)([O-])O[C@H]2O[C@H](CO)[C@@H](O)[C@H](O)[C@H]2O)[C@@H](O)[C@H]1O
- (2R)-3-phosphoglycerate [3-phosphonato-D-glycerate(3−)]: CHEBI:58272; formula C3H4O7P, charge -3; SMILES O=C([O-])[C@H](O)COP(=O)([O-])[O-]
Right side:
- (2R)-2-O-(alpha-D-glucopyranosyl)-3-phospho-glycerate [2-O-(α-D-glucopyranosyl)-3-O-phosphonato-D-glycerate(3−)]: CHEBI:62600; formula C9H14O12P, charge -3; SMILES O=C([O-])[C@@H](COP(=O)([O-])[O-])O[C@H]1O[C@H](CO)[C@@H](O)[C@H](O)[C@H]1O
- ADP [ADP(3−)]: CHEBI:456216; formula C10H12N5O10P2, charge -3; SMILES Nc1ncnc2c1ncn2[C@@H]1O[C@H](COP(=O)([O-])OP(=O)([O-])[O-])[C@@H](O)[C@H]1O
- H(+) [hydron]: CHEBI:15378; formula H, charge 1; SMILES [H+]
Reaction SMILES (left to right): NC1=NC=NC2=C1N=CN2[C@@H]1O[C@H](COP(=O)([O-])OP(=O)([O-])O[C@H]2O[C@H](CO)[C@@H](O)[C@H](O)[C@H]2O)[C@@H](O)[C@H]1O.O=C([O-])[C@H](O)COP(=O)([O-])[O-]>>O=C([O-])[C@@H](COP(=O)([O-])[O-])O[C@H]1O[C@H](CO)[C@@H](O)[C@H](O)[C@H]1O.NC1=NC=NC2=C1N=CN2[C@@H]1O[C@H](COP(=O)([O-])OP(=O)([O-])[O-])[C@@H](O)[C@H]1O.[H+]
Status: approved, chemically balanced.
Specific form of: an NDP-alpha-D-glucose + (2R)-3-phosphoglycerate = (2R)-2-O-(alpha-D-glucopyranosyl)-3-phospho-glycerate + a ribonucleoside 5'-diphosphate + H(+) (RHEA:47244)

Enzymes curated in Swiss-Prot (3 proteins, 3 organisms):
- Mycobacterium bovis (strain ATCC BAA-935 / AF2122/97): gpgS (Q7U0E1; physiological direction left-to-right; experimental; PMID:18221489)
- Mycolicibacterium smegmatis (strain ATCC 700084 / mc(2)155) (Mycobacterium smegmatis): gpgS (A0R2E6; physiological direction left-to-right; experimental; PMID:18221489)
- Petrotoga mobilis (strain DSM 10674 / SJ95): gpgS (A9BHI9; physiological direction left-to-right; experimental; PMID:20061481)

Literature: PMID:6428406, PMID:18221489

Enzyme classification: EC 2.4.1.266, glucosyl-3-phosphoglycerate synthase
Rhea entry RHEA:31311.
